Olfr1394 (MGI:MGI:3031228)
Organism: Mus musculus
Type: Gene Ontology causal activity model

Annotated activities:
- Or2o1 acts causally upstream of or within G protein-coupled receptor signaling pathway [sequence alignment: PMID 14611657]
- Or2o1 acts causally upstream of or within sensory perception of smell [sequence alignment: PMID 14611657]
- Or2o1 has olfactory receptor activity [sequence alignment: PMID 14611657]
Other statements:
- Or2o1 (located in membrane) [sequence alignment: PMID 14611657]